Curated chemical-gene interactions, Comparative Toxicogenomics Database
Organism: Macaca fascicularis

The compound results in increased expression of mRNA:
- APOA1, FGB (PMID 9869165)

The compound results in increased expression of protein:
- APOA1, FGB (PMID 9869165)

The compound results in increased activity of protein:
- PPARA (PMID 9869165)

Compound: ciprofibrate (MeSH C019304)
